Scott2024 - Genome-scale metabolic model of Clostridium luticellarii (BioModels MODEL2411260001): Aflatoxin biosynthesis
Organism: Clostridium luticellarii
1 reaction and 4 genes.
The model assigns no subsystems; reactions are grouped by the KEGG pathway of their KEGG reaction, so a group may be only a fragment of its pathway.

1. Acetyl-CoA carboxylase (ACCOAC), EC 6.4.1.2
   Acetyl-CoA + ATP + Bicarbonate -> ADP + H+ + Malonyl CoA + Phosphate  (cytosol)
   Genes: CLJU_RS20735 and CLJU_RS20740 and CLJU_RS20745 and CLJU_RS20755
   Rhea 11308, 11311; KEGG R00742; MetaNetX MNXR95219

Genes: CLJU_RS20735, CLJU_RS20740, CLJU_RS20745, CLJU_RS20755